Egln1 (MGI:MGI:1932286)
GO-CAM causal activity model. Organism: Mus musculus.

Annotated activities:
- Egln1 has 2-oxoglutarate-dependent dioxygenase activity [GO_REF:0000008]
- Egln1 acts causally upstream of or within ventricular septum morphogenesis [PMID 16966370]
- Egln1 acts causally upstream of or within labyrinthine layer development (results in development of extraembryonic component) [PMID 16966370]
- Egln1 acts causally upstream of or within cardiac muscle tissue morphogenesis [PMID 16966370]
- Egln1 acts causally upstream of or within heart trabecula formation [PMID 16966370]